Regulator: GNRHR
Type: protein
Organism: Homo sapiens
Identifier: P30968
Protein name: Gonadotropin-releasing hormone receptor

Targets:
GNRHR up-regulates the activity of GNA11 by binding. PMID 35302493
GNRHR up-regulates the activity of GNA14 by binding. PMID 31160049, PMID 35302493
GNRHR up-regulates the activity of GNA15 by binding. PMID 35302493
GNRHR up-regulates the activity of GNAI1 by binding. PMID 31160049
GNRHR up-regulates the activity of GNAI3 by binding. PMID 31160049
GNRHR up-regulates the activity of GNAL by binding. PMID 31160049
GNRHR up-regulates the activity of GNAQ by binding. PMID 35302493, PMID 31160049
GNRHR up-regulates the activity of GNAS by binding. PMID 31160049